enzalutamide
Mus musculus, Comparative Toxicogenomics Database, MeSH C540278

Enzalutamide results in decreased activity of protein:
- Ar, Cflar, Myc (PMID 37777120)

Interactions in context:
- enzalutamide promotes the reaction [lupeol results in decreased activity of CFLAR protein] (PMID 37777120)
- lupeol promotes the reaction [enzalutamide results in decreased activity of CFLAR protein] (PMID 37777120)
- enzalutamide promotes the reaction [lupeol results in decreased activity of MYC protein] (PMID 37777120)
- lupeol promotes the reaction [enzalutamide results in decreased activity of MYC protein] (PMID 37777120)

Effects on cell and tissue processes:
- [enzalutamide co-treated with lupeol] results in decreased methionine biosynthetic process, in Prostate (PMID 37777120)
- enzalutamide results in increased negative regulation of cell migration, in Prostate, Epithelium, Neoplastic Stem Cells (PMID 37777120)
- lupeol promotes the reaction [enzalutamide results in increased negative regulation of cell migration], in Prostate, Epithelium, Neoplastic Stem Cells (PMID 37777120)
- enzalutamide results in increased negative regulation of G1/S transition of mitotic cell cycle, in Prostate, Epithelium, Neoplastic Stem Cells (PMID 37777120)
- lupeol promotes the reaction [enzalutamide results in increased negative regulation of G1/S transition of mitotic cell cycle], in Prostate, Epithelium, Neoplastic Stem Cells (PMID 37777120)
- enzalutamide promotes the reaction [lupeol results in increased negative regulation of testosterone biosynthetic process], in Prostate (PMID 37777120)
- enzalutamide results in increased positive regulation of apoptotic process, in Prostate, Epithelium, Neoplastic Stem Cells (PMID 37777120)
- lupeol promotes the reaction [enzalutamide results in increased positive regulation of apoptotic process], in Prostate, Epithelium, Neoplastic Stem Cells (PMID 37777120)
